Organism: Vibrio parahaemolyticus serotype O3:K6 (strain RIMD 2210633)

Member: Cytochrome c-552, gene nrfA (VP1929), UniProt Q87ND9, EC 1.7.2.2
  6 Fe(III)-[cytochrome c] + NH4(+) + 2 H2O = 6 Fe(II)-[cytochrome c] + nitrite + 8 H(+) [RHEA:13089]
  Cofactors: Ca(2+), heme c
  Location: Periplasm
  Function: Catalyzes the reduction of nitrite to ammonia, consuming six electrons in the process.
  Evidence for the pathway: by sequence model

Pathway: nitrate reduction (assimilation) (nitrogen metabolism) in Vibrio parahaemolyticus serotype O3:K6 (strain RIMD 2210633).
